Organism: Homo sapiens
Type: enzyme
Location: Nucleus
General function: Involved in sequence-specific DNA binding transcription factor activity
Specific function: Binds and transactivates the retinoic acid response elements that control expression of the retinoic acid receptor beta 2 and alcohol dehydrogenase 3 genes. Transactivates both the phenobarbital responsive element module of the human CYP2B6 gene and the CYP3A4 xenobiotic response element
Domains: Hormone_recep (PF00104), zf-C4 (PF00105)

## Associated metabolites
Propyl alcohol; 1-Butanol; Isobutanol; 1-Pentanol; 1-Hexanol; Isopropyl alcohol; Androstenol (PMID 10592235)

## Gene Ontology
Component: nucleus; intracellular membrane-bounded organelle; membrane-bounded organelle; organelle
Function: sequence-specific dna binding; ligand-dependent nuclear receptor activity; steroid hormone receptor activity; sequence-specific dna binding transcription factor activity; receptor activity; cation binding; ion binding; dna binding; nucleic acid binding; metal ion binding; signal transducer activity; molecular transducer activity; binding; transition metal ion binding; zinc ion binding
Process: regulation of transcription, dna-dependent; regulation of transcription; regulation of gene expression; regulation of macromolecule metabolic process; biological regulation; regulation of biological process; regulation of metabolic process

## References
PMID 15489334, PMID 16710414, PMID 8114692, PMID 8603043, PMID 15610735, PMID 15618763

Protein: Nuclear receptor subfamily 1 group I member 3 (gene NR1I3, UniProt Q14994, HMDBP02494, locus 1q23.3); also called CAR, Constitutive activator of retinoid response, Constitutive active response, Constitutive androstane receptor, Orphan nuclear receptor MB67